Equation: isopentenyl diphosphate + (2E)-geranyl diphosphate = (2E,6E)-farnesyl diphosphate + diphosphate
Left side:
- isopentenyl diphosphate [isopentenyl diphosphate(3−)]: CHEBI:128769; formula C5H9O7P2, charge -3; SMILES C=C(C)CCOP(=O)([O-])OP(=O)([O-])[O-]
- (2E)-geranyl diphosphate [geranyl diphosphate(3−)]: CHEBI:58057; formula C10H17O7P2, charge -3; SMILES CC(C)=CCC/C(C)=C/COP(=O)([O-])OP(=O)([O-])[O-]
Right side:
- (2E,6E)-farnesyl diphosphate [2-trans,6-trans-farnesyl diphosphate(3−)]: CHEBI:175763; formula C15H25O7P2, charge -3; SMILES CC(C)=CCC/C(C)=C/CC/C(C)=C/COP(=O)([O-])OP(=O)([O-])[O-]
- diphosphate [diphosphate(3−)]: CHEBI:33019; formula HO7P2, charge -3; SMILES O=P([O-])([O-])OP(=O)([O-])O
Reaction SMILES (left to right): C=C(C)CCOP(=O)([O-])OP(=O)([O-])[O-].CC(C)=CCC/C(C)=C/COP(=O)([O-])OP(=O)([O-])[O-]>>CC(C)=CCC/C(C)=C/CC/C(C)=C/COP(=O)([O-])OP(=O)([O-])[O-].O=P([O-])([O-])OP(=O)([O-])O
Status: approved, chemically balanced.

Enzymes curated in Swiss-Prot (116 proteins, 81 organisms):
- Arabidopsis thaliana (Mouse-ear cress): GGPPS2 (O04046); GGPP6 (O22043); GGPPS1 (P34802); FPS1 (Q09152); FPS2 (Q43315); At3g32040 (Q9LHR4); At3g29430 (Q9LIA0); At3g20160 (Q9LJY2); At3g14510 (Q9LRR0); GGPP3 (Q9LUD9); GGPPS9 (Q9LUE1); GGPP4 (Q9SLG2; physiological direction left-to-right; experimental; PMID:10759500, PMID:23729351); At2g18620 (Q9ZU77)
- Artemisia annua (Sweet wormwood): FPS1 (P49350; physiological direction left-to-right; experimental; PMID:8682304)
- Capsicum annuum (Capsicum pepper): GGPS1 (P80042; experimental; PMID:1303794)
- Diaporthe amygdali (Fusicoccum amygdali): GGS-A (B2DBE8; experimental; PMID:18391465); GGS-D (B2DBE9; experimental; PMID:18391465); amyG (W6JPP9; experimental; PMID:25036831)
- Geoglobus acetivorans: GACE_1337 (A0A0A7GEY4; experimental; PMID:30062607)
- Homo sapiens (Human): GGPS1 (O95749; experimental; PMID:16698791); FDPS (P14324; experimental; PMID:16684881)
- Melampsora larici-populina (strain 98AG31 / pathotype 3-4-7) (Poplar leaf rust fungus): GGDPS (A0A858E7G0; physiological direction left-to-right; experimental; PMID:32913319)
- Melampsora lini (Rust fungus) (Xyloma lini): GGDPS (A0A858E6N7; physiological direction left-to-right; experimental; PMID:32913319)
- Mucor circinelloides f. lusitanicus (Mucor racemosus var. lusitanicus): carG (Q9P885; experimental; PMID:12695851)
- Murgantia histrionica (Harlequin bug): FPPS (A0A343W970; physiological direction left-to-right; experimental; PMID:30139915)
- Mycobacterium tuberculosis (strain ATCC 25618 / H37Rv): grcC1 (O06428; physiological direction left-to-right; experimental; PMID:23091471, PMID:32495977); idsA2 (O53507; physiological direction left-to-right; experimental; PMID:32495977); Rv3398c (P9WKH1; physiological direction left-to-right; experimental; PMID:15060088)
- Picosynechococcus sp. (strain ATCC 27264 / PCC 7002 / PR-6) (Agmenellum quadruplicatum): crtE (B1XJV9; physiological direction left-to-right; experimental; PMID:32523588)
- Saccharomyces cerevisiae (strain ATCC 204508 / S288c) (Baker's yeast): ERG20 (P08524; physiological direction left-to-right; experimental; PMID:8096487); BTS1 (Q12051)
- African swine fever virus (isolate Pig/Kenya/KEN-50/1950) (ASFV): Ken-086 (P0C9E2)
- African swine fever virus (isolate Tick/Malawi/Lil 20-1/1983) (ASFV): Mal-082 (Q8V9T7)
- African swine fever virus (isolate Tick/South Africa/Pretoriuskop Pr4/1996) (ASFV): Pret-086 (P0C9E0)
- African swine fever virus (isolate Warthog/Namibia/Wart80/1980) (ASFV): War-084 (P0C9E1)
- African swine fever virus (strain Badajoz 1971 Vero-adapted) (Ba71V) (ASFV): Ba71V-074 (Q65164)
- Apiospora sacchari (Arthrinium sacchari): dpasD (P9WEX3; by similarity)
- Aquifex aeolicus (strain VF5): ispA (O66952)
- Artemisia spiciformis (Snowfield sagebrush) (Artemisia tridentata spiciformis): FDS-1 (Q7XYS9); FDS-2 (Q7XYT0)
- Aspergillus flavus: atmG (Q672V6; by similarity)
- Aspergillus fumigatus (strain ATCC MYA-4609 / CBS 101355 / FGSC A1100 / Af293) (Neosartorya fumigata): spyE (Q4WBI4; by similarity); erg20 (Q4WEB8; physiological direction left-to-right; curator inference; PMID:16110826)
- Aspergillus nidulans (strain FGSC A4 / ATCC 38163 / CBS 112.46 / NRRL 194 / M139) (Emericella nidulans): AN1592 (A0A1U8QLG8; by similarity)
- Aspergillus versicolor: cle6 (A0A3S5XFG0; by similarity)
- Bacillus subtilis (strain 168): ispA (P54383)
- Bos taurus (Bovine): GGPS1 (P56966); FDPS (Q8WMY2)
- Bradyrhizobium diazoefficiens (strain JCM 10833 / BCRC 13528 / IAM 13628 / NBRC 14792 / USDA 110): fppS (Q45220)
- Buchnera aphidicola subsp. Acyrthosiphon pisum (strain APS) (Acyrthosiphon pisum symbiotic bacterium): ispA (P57537)
- Buchnera aphidicola subsp. Schizaphis graminum (strain Sg): ispA (Q8K9A0)
- Candida albicans (strain SC5314 / ATCC MYA-2876) (Yeast): ERG20 (A0A1D8PH78; physiological direction left-to-right; curator inference; PMID:14653518)
- Cannabis sativa (Hemp) (Marijuana): FPPS2 (A0A1V0QSH7; physiological direction left-to-right; by similarity); FPPS1 (A0A7J6HWR9; physiological direction left-to-right; by similarity)
- Catharanthus roseus (Madagascar periwinkle) (Vinca rosea): GGPS1 (Q42698)
- Claviceps paspali (Rye ergot fungus): idtG (J7FIX8; by similarity)
- Clitopilus passeckerianus (Pleurotus passeckerianus): GGPS (A0A2L0VXR5; by similarity)
- Clitopilus pseudopiperitus (Rhodocybe pseudopiperita): ple4 (A0A6S6QJ62; by similarity)
- Colletotrichum higginsianum (strain IMI 349063) (Crucifer anthracnose fungus): dpchD (H1VQB1; by similarity)
- Dictyostelium discoideum (Social amoeba): ggps1 (Q54BK1); DDB_G0278823 (Q54XP1); DDB_G0268742 (Q55EU7); fps (Q9NH03)
- Epichloe festucae (strain Fl1): ltmG (Q56RZ3; by similarity)
- Epichloe festucae var. lolii (Neotyphodium lolii) (Acremonium lolii): ltmG (Q56RZ7; by similarity)
- Eremothecium gossypii (strain ATCC 10895 / CBS 109.51 / FGSC 9923 / NRRL Y-1056) (Yeast) (Ashbya gossypii): BTS1 (Q758K0)
- Escherichia coli (strain K12): ispA (P22939)
- Fusarium fujikuroi (Bakanae and foot rot disease fungus) (Gibberella fujikuroi): FPPS (Q92235); GGS (Q92236)
- Gallus gallus (Chicken): FDPS (P08836)
- Ganoderma lucidum (Ling zhi medicinal fungus) (Bracket fungus): FPS (B4YA15; physiological direction left-to-right; by similarity)
- Geobacillus stearothermophilus (Bacillus stearothermophilus): (Q08291)
- Gibberella fujikuroi (strain CBS 195.34 / IMI 58289 / NRRL A-6831) (Bakanae and foot rot disease fungus) (Fusarium fujikuroi): GGS2 (S0E627; by similarity)
- Gibberella zeae (strain ATCC MYA-4620 / CBS 123657 / FGSC 9075 / NRRL 31084 / PH-1) (Wheat head blight fungus) (Fusarium graminearum): dpfgD (I1RL14; by similarity); ERG20 (V6RG22; physiological direction left-to-right; curator inference; PMID:30874562)
- Haemophilus influenzae (strain ATCC 51907 / DSM 11121 / KW20 / Rd): ispA (P45204)
- Helianthus annuus (Common sunflower): FPS1 (O64905)
- Hericium erinaceus (Lion's mane mushroom) (Hydnum erinaceus): eriE (A0A1V0QSA8; by similarity)
- Hevea brasiliensis (Para rubber tree) (Siphonia brasiliensis): GGPS (Q94ID7)
- Hypoxylon pulicicidum: ggs1 (A0A2I6PJ05; by similarity)
- Kluyveromyces lactis (strain ATCC 8585 / CBS 2359 / DSM 70799 / NBRC 1267 / NRRL Y-1140 / WM37) (Yeast) (Candida sphaerica): FPS1 (P49349)
- Lupinus albus (White lupine) (Lupinus termis): FPS1 (P49351); FPS2 (P49352)
- Macrophomina phaseolina (strain MS6) (Charcoal rot fungus): dpmpD (P9WEW8; by similarity)
- Metarhizium anisopliae (Entomophthora anisopliae): dpmaD (P9WEX9; by similarity)
- Metarhizium robertsii (strain ARSEF 23 / ATCC MYA-3075) (Metarhizium anisopliae (strain ARSEF 23)): subD (E9F5E9; by similarity)
- Micrococcus luteus (Micrococcus lysodeikticus): fps (O66126)
- Mus musculus (Mouse): Fdps (Q920E5); Ggps1 (Q9WTN0)
- Mycobacterium bovis (strain ATCC BAA-935 / AF2122/97): BQ2027_MB3431C (P0A5H9; by similarity)
- Mycobacterium tuberculosis (strain CDC 1551 / Oshkosh): MT3506 (P9WKH0; by similarity)
- Neocamarosporium betae (Beet black rot fungus) (Pleospora betae): GGS (Q6F5E6; by similarity)
- Neurospora crassa (strain ATCC 24698 / 74-OR23-1A / CBS 708.71 / DSM 1257 / FGSC 987): al-3 (P24322); fpp (Q92250)
- Panax ginseng (Korean ginseng): FPS (Q4JHN6; by similarity)
- Parthenium argentatum (Guayule rubber plant): FPS1 (O24241); FPS2 (O24242)
- Penicillium aethiopicum: vrtD (D7PHZ5; by similarity)
- Penicillium canescens: olcC (P9WEQ2; by similarity)
- Penicillium crustosum (Blue mold fungus): penG (A0A0E3D8P4; by similarity)
- Penicillium janthinellum (Penicillium vitale): janG (A0A0E3D8M9; by similarity)
- Penicillium ochrochloron: ptmG (A0A140JWS2; by similarity)
- Penicillium paxilli: paxG (Q9C446; by similarity)
- Penicillium shearii (Eupenicillium shearii): esdpD (A0A8D5M3Y5; by similarity)
- Rattus norvegicus (Rat): Fdps (P05369); Ggps1 (Q6F596)
- Schizosaccharomyces pombe (strain 972 / ATCC 24843) (Fission yeast): fps1 (O14230; physiological direction left-to-right; curator inference; PMID:17596513); spo9 (O59703)
- Sinapis alba (White mustard) (Brassica hirta): GGPS1 (Q43133)
- Sinorhizobium fredii (strain NBRC 101917 / NGR234): NGR_a02750 (P55539)
- Sordaria araneosa (Pleurage araneosa): sdnC (A0A1B4XBK0; by similarity)
- Virgaria nigra (Botrytis nigra): (P9WEF2; by similarity)
- Zea mays (Maize): FPS (P49353)
- Zymoseptoria tritici (strain CBS 115943 / IPO323) (Speckled leaf blotch fungus) (Septoria tritici): GGS2 (F9WWF1; by similarity); GGS1 (F9WZD2; by similarity); GGS3 (F9XLC1; by similarity)

Literature: PMID:15060088, PMID:16684881, PMID:2690933

Enzyme classification: EC 2.5.1.10, (2E,6E)-farnesyl diphosphate synthase
Gene Ontology function: GO:0004337 (2E,6E)-farnesyl diphosphate synthase activity
Cross-references: EcoCyc FPPSYN-RXN; Reactome R-HSA-191303.5; Reactome R-HSA-9717830.4; MetaCyc FPPSYN-RXN; KEGG R02003
Rhea entry RHEA:19361.
